MNXR169593: tRNA(cytosine(8)) deaminase

Reaction: cytidine(8) in tRNA + H2O = uridine(8) in tRNA + NH4(+)
Not balanced or not checked.
EC numbers: 3.5.4.35 (tRNA(cytosine(8)) deaminase)

The same reaction in each source database:
- Rhea 50964: cytidine(8) in tRNA + H2O + H(+) = uridine(8) in tRNA + NH4(+)
